Glycolysis in Pyrococcus abyssi (strain GE5 / Orsay)

Class: Carbohydrate degradation

Member: ADP-dependent glucose/glucosamine kinase, gene glkA (PYRAB14540), UniProt Q9UYQ3, EC 2.7.1.-, 2.7.1.147
  D-glucose + ADP = D-glucose 6-phosphate + AMP + H(+) [RHEA:11460]
  D-glucosamine + ADP = D-glucosamine 6-phosphate + AMP + H(+) [RHEA:62084]
  Cofactors: Mg(2+)
  Location: Cytoplasm
  Evidence for the pathway: by sequence model
Member: ADP-specific phosphofructokinase, gene pfkC (PYRAB05210), UniProt Q9V1A6, EC 2.7.1.146
  beta-D-fructose 6-phosphate + ADP = beta-D-fructose 1,6-bisphosphate + AMP + H(+) [RHEA:20105]
  Cofactors: Mg(2+)
  Location: Cytoplasm
  Evidence for the pathway: by sequence model

Sub-pathway: D-glyceraldehyde 3-phosphate and glycerone phosphate from D-glucose
Step 2 of 4: Glucose-6-phosphate isomerase, gene pgiA (PYRAB17450), UniProt Q9UXW3, EC 5.3.1.9
  alpha-D-glucose 6-phosphate = beta-D-fructose 6-phosphate [RHEA:11816]
  Cofactors: Fe cation
  Location: Cytoplasm

Sub-pathway: D-glyceraldehyde 3-phosphate from glycerone phosphate
Step 1 of 1: Triosephosphate isomerase, gene tpiA (PYRAB17360), UniProt Q9UXX2, EC 5.3.1.1
  D-glyceraldehyde 3-phosphate = dihydroxyacetone phosphate [RHEA:18585]
  Location: Cytoplasm
  Evidence for the pathway: by sequence model

Sub-pathway: pyruvate from D-glyceraldehyde 3-phosphate
Step 1 of 5: Glyceraldehyde-3-phosphate dehydrogenase, gene gap (PYRAB03860), UniProt Q9V1P1, EC 1.2.1.59
  D-glyceraldehyde 3-phosphate + phosphate + NADP(+) = (2R)-3-phospho-glyceroyl phosphate + NADPH + H(+) [RHEA:10296]
  D-glyceraldehyde 3-phosphate + phosphate + NAD(+) = (2R)-3-phospho-glyceroyl phosphate + NADH + H(+) [RHEA:10300]
  Location: Cytoplasm
Step 2 of 5: Phosphoglycerate kinase, gene pgk (PYRAB10360), UniProt Q9UZW0, EC 2.7.2.3
  (2R)-3-phosphoglycerate + ATP = (2R)-3-phospho-glyceroyl phosphate + ADP [RHEA:14801]
  Location: Cytoplasm
Step 3 of 5: 2,3-bisphosphoglycerate-independent phosphoglycerate mutase, gene apgM (PYRAB00490), UniProt Q9V2M6, EC 5.4.2.12
  (2R)-2-phosphoglycerate = (2R)-3-phosphoglycerate [RHEA:15901]
  Evidence for the pathway: by sequence model
Step 4 of 5: Enolase, gene eno (PYRAB17170), UniProt Q9UXZ0, EC 4.2.1.11
  (2R)-2-phosphoglycerate = phosphoenolpyruvate + H2O [RHEA:10164]
  Cofactors: Mg(2+)
  Location: Cytoplasm. Secreted. Cell surface
  Function: Catalyzes the reversible conversion of 2-phosphoglycerate (2-PG) into phosphoenolpyruvate (PEP). It is essential for the degradation of carbohydrates via glycolysis.
  Evidence for the pathway: by sequence model
